Mechanical Stimulation on Mesenchymal Stem Cells and Surrounding Microenvironments in Bone Regeneration: Regulations and Applications
Mechanical Stimulation on Mesenchymal Stem Cells and Surrounding Microenvironments in Bone Regeneration: Regulations and Applications. Yuyang Sun, et al. Front Cell Dev Biol. 2022;10:808303. PMC8815029, F1

Mechanism of MSCs sensing and responding to mechanical stimulation. MSCs sense external mechanical stimulation via integrins and mechanosensitive ion channels and transmit the mechanical signals via actin stress fibers and molecular pathways. Integrins activate RhoA, MAPK pathways, and actin fibers by FAs (including vinculin and talin) in response to mechanical stimulation. MAPK promotes osteogenesis through nuclear localization of ERK. The RhoA pathway and actin fibers promote osteogenesis through nuclear localization of YAP/TAZ. The mechanosensitive ion channels TRPV4 and Piezo1 generate an intracellular Ca2+ influx after sensing mechanical stimulation, and Piezo1 promote osteogenic differentiation through nuclear localization of YAP/TAZ. MSCs, mesenchymal stem cells; RhoA, Ras homolog gene family, member A; MAPK, Mitogen-activated protein kinases; FA, focal adhesion; ERK, extracellular signal-regulated kinase; YAP/TAZ, Yes-associated protein/transcriptional coactivator with PDZ-binding motif; TRPV4, transient receptor potential vanilloid 4.

Text mining of the figure suggests these Homo sapiens genes: PIEZO1, TRPV4, RHOA, CAT
Text mining of the figure suggests these Mus musculus genes: Piezo1, Trpv4, Rhoa, Cat
